MNXR203833: reaction in the MetaNetX namespace

Reaction: CO2 + NH4(+) + L-tyrosine = N-carbamoyl-L-tyrosine + 2 H(+) + H2O
Mass and charge balanced.
Compounds:
- CO2 (MNXM13; chebi:16526), CO2, charge 0, SMILES O=C=O
- NH4(+) (MNXM729302; chebi:28938), H4N, charge 1, SMILES [H][N+]([H])([H])[H]
- L-tyrosine (MNXM76; chebi:58315), C9H11NO3, charge 0, SMILES [NH3+][C@@H](CC1=CC=C(O)C=C1)C(=O)[O-]
- N-carbamoyl-L-tyrosine (MNXM1412846; chebi:233554), C10H11N2O4, charge -1, SMILES NC(=O)N[C@@H](CC1=CC=C(O)C=C1)C(=O)[O-]
- H(+) (MNXM1; mnx:PROTON), H, charge 1, SMILES [H+]
- H2O (WATER; mnx:WATER), H2O, charge 0, SMILES [H]O[H]

The same reaction in each source database:
- Rhea 84023: N-carbamoyl-L-tyrosine + H2O + 2 H(+) = L-tyrosine + NH4(+) + CO2
